dATP + NAD(+) = dADP + NADP(+) + H(+)
Rhea reaction RHEA:75175

Left side:
- dATP [dATP(4−)]: CHEBI:61404; formula C10H12N5O12P3, charge -4; SMILES Nc1ncnc2c1ncn2[C@H]1C[C@H](O)[C@@H](COP(=O)([O-])OP(=O)([O-])OP(=O)([O-])[O-])O1
- NAD(+) [NAD(1−)]: CHEBI:57540; formula C21H26N7O14P2, charge -1; SMILES NC(=O)c1ccc[n+]([C@@H]2O[C@H](COP(=O)([O-])OP(=O)([O-])OC[C@H]3O[C@@H](n4cnc5c(N)ncnc54)[C@H](O)[C@@H]3O)[C@@H](O)[C@H]2O)c1
Right side:
- dADP [dADP(3−)]: CHEBI:57667; formula C10H12N5O9P2, charge -3; SMILES Nc1ncnc2c1ncn2[C@H]1C[C@H](O)[C@@H](COP(=O)([O-])OP(=O)([O-])[O-])O1
- NADP(+) [NADP(3−)]: CHEBI:58349; formula C21H25N7O17P3, charge -3; SMILES NC(=O)c1ccc[n+]([C@@H]2O[C@H](COP(=O)([O-])OP(=O)([O-])OC[C@H]3O[C@@H](n4cnc5c(N)ncnc54)[C@H](OP(=O)([O-])[O-])[C@@H]3O)[C@@H](O)[C@H]2O)c1
- H(+) [hydron]: CHEBI:15378; formula H, charge 1; SMILES [H+]
Reaction SMILES (left to right): NC1=NC=NC2=C1N=CN2[C@H]1C[C@H](O)[C@@H](COP(=O)([O-])OP(=O)([O-])OP(=O)([O-])[O-])O1.NC(=O)C1=CC=C[N+]([C@@H]2O[C@H](COP(=O)([O-])OP(=O)([O-])OC[C@H]3O[C@@H](N4C=NC5=C4N=CN=C5N)[C@H](O)[C@@H]3O)[C@@H](O)[C@H]2O)=C1>>NC1=NC=NC2=C1N=CN2[C@H]1C[C@H](O)[C@@H](COP(=O)([O-])OP(=O)([O-])[O-])O1.NC(=O)C1=CC=C[N+]([C@@H]2O[C@H](COP(=O)([O-])OP(=O)([O-])OC[C@H]3O[C@@H](N4C=NC5=C4N=CN=C5N)[C@H](OP(=O)([O-])[O-])[C@@H]3O)[C@@H](O)[C@H]2O)=C1.[H+]
Status: approved, chemically balanced.

Enzymes curated in Swiss-Prot (1 proteins, 1 organisms):
- Methanocaldococcus jannaschii (strain ATCC 43067 / DSM 2661 / JAL-1 / JCM 10045 / NBRC 100440) (Methanococcus jannaschii): MJ0917, Bifunctional NADP phosphatase/NAD kinase (Q58327; physiological direction left-to-right; experimental; PMID:16192277)

Literature: PMID:16192277
